Potential novel therapeutic approaches for the prevention of FA HSC depletion
Disrupted Signaling through the Fanconi Anemia Pathway Leads to Dysfunctional Hematopoietic Stem Cell Biology: Underlying Mechanisms and Potential Therapeutic Strategies. Anja Geiselhart, et al. Anemia. 2012;2012:265790. PMC3366203, F2

Potential novel therapeutic approaches for the prevention of FA HSC depletion. The potential physiologic mediators of FA HSC depletion, including replicative stress, TNF-α, ROS, lipopolysaccharide (LPS), and reactive aldehydes, are depicted as green arrows. Exposure of FA HSCs to these agents/conditions would be predicted to result in DNA damage and ultimately loss of the cell via apoptosis or senescence. Novel therapeutic modalities that directly target these HSC-depleting stimuli are shown in red. Controlling dietary consumption of certain food types (e.g., alcohol) may reduce the production of high levels of reactive aldehyde species in FA patients. Intracellular ROS could be decreased via treatment with antioxidants or ROS scavengers. Proinflammatory cytokine signaling could be targeted by interfering with ligand-receptor binding (e.g., using etanercept or infliximab to block interaction of TNF-α with its receptors) or by inhibiting downstream signaling cascades, as demonstrated for HOXB4 overexpression in the context of TNF-α signaling. Finally, gene therapy approaches offer the possibility of restoring expression of a functional FA gene into patient HSCs.

Text mining of the figure suggests these Homo sapiens genes: TNF, IRF6, NLRP1
